Pathway figure: Schematic review
Paper: Hedgehog signaling pathway as a new therapeutic target in pancreatic cancer. Hideya Onishi, et al. World J Gastroenterol. 2014 Mar 7;20(9):2335-2342. PMC3942836, F1
Possible Homo sapiens genes, matched automatically to the figure's text: SHH, SMO, CXCR4, KRAS

Caption: Schematic review. Hedgehog (Hh) signaling is activated in both autocrine and paracrine pathways. Tumor associated stroma cells play a pivotal role in tumor progression related to activation of Hh signaling [paracrine pathways (1) and (2)]. Induction of sonic Hh (Shh) is closely associated with activation of the nuclear factor kappa-light-chain-enhancer of activated B cells transcription factor in pancreatic cancer. Shh is produced by NF-κB activation in pancreatic cancer cells and tumor associated stroma cells. Pathways contributing to Smo and Gli1 activation include SDF-1/CXCR4, hypoxia, KRAS and MAP3K. The effects of Hh inhibitors including GDC-0449 (vismodegib), LDE225 (erismodegib), IPI-926 (saridegib), BMS-663513 and GANT-61 in clinical trials are under investigation. Dotted arrows show components of the Hh signaling pathway in tumor cells focused on in this review.
